A mathematical model


Rules and equations
- d(v)/dt = (-ina(v, h, gna, km, thm, vna) - ikdr(v, n, gkdr, vk) - iahp(v, u, gahp, vk) - im(v, z, gm, vk) - inap(v, gnap, kp, thp, vna) - ih(v, r, gh, vh) - il(v, gl, vl) + iapp(t, is, toff, ton)) / cm
- d(h)/dt = (hinf(v, kh, thh) - h) / tauh(v)
- d(n)/dt = (ninf(v, kn, thn) - n) / taun(v)
- d(z)/dt = (zinf(v, kz, thz) - z) / tauz
- d(u)/dt = (uinf(v, ku, thu) - u) / tauu
- d(r)/dt = (rinf(v, kr, thr) - r) / taur(v)
- i = iapp(t, is, toff, ton)
- t = time

Functions
- max(x, y) = {x if x > y; otherwise y}
- min(x, y) = {x if x < y; otherwise y}
- heav(x) = {0 if x < 0; 0.5 if x = 0; 1 if x > 0; otherwise 0}
- mod(x, y) = {x - y * ceiling(x / y) if x < 0 xor y < 0; otherwise x - y * floor(x / y)}
- ina(v, h, gna, km, thm, vna) = gna * minf(v, thm, km)^3 * h * (v - vna)
- minf(v, km, thm) = 1 / (1 + exp((v - thm) / km))
- hinf(v, kh, thh) = 1 / (1 + exp((v - thh) / kh))
- tauh(v) = 30 / (exp((v + 50) / 15) + exp((-(v + 50)) / 16))
- ikdr(v, n, gkdr, vk) = gkdr * n^4 * (v - vk)
- ninf(v, kn, thn) = 1 / (1 + exp((v - thn) / kn))
- taun(v) = 7 / (exp((v + 40) / 40) + exp((-(v + 40)) / 50))
- inap(v, gnap, kp, thp, vna) = gnap * pinf(v, thp, kp) * (v - vna)
- pinf(v, kp, thp) = 1 / (1 + exp((v - thp) / kp))
- im(v, z, gm, vk) = gm * z * (v - vk)
- zinf(v, kz, thz) = 1 / (1 + exp((v - thz) / kz))
- iahp(v, u, gahp, vk) = gahp * u * (v - vk)
- uinf(v, ku, thu) = 1 / (1 + exp((v - thu) / ku))
- ih(v, r, gh, vh) = gh * r * (v - vh)
- rinf(v, kr, thr) = 1 / (1 + exp((v - thr) / kr))
- taur(v) = 6000 / (exp((v + 140) / 21.6) + exp((-(v + 40)) / 22.7))
- il(v, gl, vl) = gl * (v - vl)
- iapp(t, is, toff, ton) = is * heav(t - ton) * heav(toff - t)

Parameters
is = 2.5; ton = 200; toff = 1000; gm = 0; gnap = 0.04; gh = 0.05; gna = 100; gkdr = 20; gahp = 10; gl = 0.12; cm = 1; vna = 55
vk = -90; vh = -27.4; vl = -70; thm = -28; km = -7.8; thh = -50; kh = 7; thn = -23; kn = -15; thp = -53; kp = -5; thu = -25
ku = -3; tauu = 75; thz = -45; kz = -4.25; tauz = 75; thr = -83.9; kr = 7.4; v = -65.84; h = 0.921412; n = 0.0497938; z = 0.00040176; u = 0.00040176
r = 0.0951379

This is vMN_fig2A.ode (SBML model, repository matthiaskoenig/sbmlutils).



XPP model
This model was converted from XPP ode format to SBML using sbmlutils-0.1.5a6.
# PARAMETERS p is=2.5,ton=200,toff=1000 p gm=0 p gnap=0.04,gh=0.05 p gna=100.0,gkdr=20.0,gahp=10.0,gl=0.12 p Cm=1,Vna=55.0,Vk=-90,Vh=-27.4,Vl=-70 p THm=-28.0,Km=-7.8,THh=-50.0,Kh=7.0 p THn=-23.0,Kn=-15.0 p THp=-53.0,Kp=-5.0 p THu=-25.0,Ku=-3,tauu=75.0 p THz=-45.0,Kz=-4.25,tauz=75.0 p THr=-83.9,Kr=7.4 # # # INITIAL CONDITIONS V(0)=-65.84 h(0)=0.92141213 n(0)=0.0497938 z(0)=0.00040176 u(0)=0.00040176 r(0)=0.095137881 # # # FUNCTIONS Ina(V,h)=gna*(minf(V)^3)*h*(V-Vna) minf(V)=1.0/(1.0+exp((V-THm)/Km)) hinf(V)=1.0/(1.0+exp((V-THh)/Kh)) tauh(V)=30.0/(exp((V+50.0)/15.0)+exp(-(V+50.0)/16.0)) # Ikdr(V,n)=gkdr*(n^4)*(V-Vk) ninf(V)=1.0/(1.0+exp((V-THn)/Kn)) taun(V)=7.0/(exp((V+40.0)/40.0)+exp(-(V+40.0)/50.0)) # Inap(V)=gnap*pinf(V)*(V-Vna) pinf(V)=1.0/(1+exp((V-THp)/Kp)) # Im(V,z)=gm*z*(V-Vk) zinf(V)=1.0/(1+exp((V-THz)/Kz)) # Iahp(V,u)=gahp*u*(V-Vk) uinf(V)=1.0/(1+exp((V-THu)/Ku)) # Ih(V,r)=gh*r*(V-Vh) rinf(V)=1.0/(1+exp((V-THr)/Kr)) taur(V)=6000.0/(exp((V+140.0)/21.6)+exp(-(V+40.0)/22.7)) # Il(V)=gl*(V-Vl) # Iapp(t)=is*heav(t-ton)*heav(toff-t) aux I = Iapp(t) # # # # # EQUATIONS V'=(-Ina(V,h)-Ikdr(V,n)-Iahp(V,u)-Im(V,z)-Inap(V)-Ih(V,r)-Il(V)+Iapp(t))/Cm h'=(hinf(v)-h)/tauh(v) n'=(ninf(v)-n)/taun(v) z'=(zinf(v)-z)/tauz u'=(uinf(v)-u)/tauu r'=(rinf(v)-r)/taur(v) # # # # # # xpp formatting @ XP=t @ YP=vs @ TOTAL=1200,DT=0.01 @ MAXSTOR=8000000,BOUNDS=10000,method=runge-kutta @ xlo=0,xhi=1200,ylo=-92,yhi=53 # @ NTST=250,NMAX=55000,NPR=50 @ DS=0.2,DSMIN=0.001,DSMAX=0.3 @ PARMIN=-30,PARMAX=400,NORMMIN=0.0,NORMMAX=10000.0 @ AUTOVAR=vs,AUTOXMIN=-25.0,AUTOXMAX=400.0,AUTOYMIN=-80.0,AUTOYMAX=55.0
done
This file has been produced by sbmlutils.
Copyright © 2017 Matthias Koenig
Redistribution and use of any part of this model, with or without modification, are permitted provided that the following conditions are met:
Redistributions of this SBML file must retain the above copyright notice, this list of conditions and the following disclaimer.
Redistributions in a different form must reproduce the above copyright notice, this list of conditions and the following disclaimer in the documentation and/or other materials provided with the distribution.